Ethinyl Estradiol
Anolis carolinensis, Comparative Toxicogenomics Database, MeSH D004997

Ethinyl Estradiol binds to protein:
- ESR1 (PMID 11162928)
